Proglumetacin maleate (JAN)
KEGG drug D01765
Also called: Miridacin (TN)

[Properties]
* Formula: C46H58ClN5O8. (C4H4O4)2
* Exact mass: 1075.4193
* Mol weight: 1076.57

[Efficacy]
* Analgesic, Anti-inflammatory, COX inhibitor

[Targets]
* PTGS1 (COX1)
* PTGS2 (COX2)

[Pathways of the targets]
* Arachidonic acid metabolism (hsa00590)

[Class]
* Anti-inflammatory
* DG01504  Nonsteroidal anti-inflammatory drug (NSAID)
* DG01906  Anti-inflammatory drug, acetic acid derivatives
* DG01899  Anti-inflammatory drug, indoleacetic acid derivative

[Classification]
* Anatomical Therapeutic Chemical (ATC) classification > M MUSCULO-SKELETAL SYSTEM > M01 ANTIINFLAMMATORY AND ANTIRHEUMATIC PRODUCTS > M01A ANTIINFLAMMATORY AND ANTIRHEUMATIC PRODUCTS, NON-STEROIDS > M01AB Acetic acid derivatives and related substances > M01AB14 Proglumetacin
* Drug groups > Anti-inflammatory > DG01504  Nonsteroidal anti-inflammatory drug (NSAID) > DG01906  Anti-inflammatory drug, acetic acid derivatives > DG01899  Anti-inflammatory drug, indoleacetic acid derivative > DG00750  Proglumetacin
* Drug classes > Anti-inflammatory > DG01504  Nonsteroidal anti-inflammatory drug (NSAID)
* Target-based classification of drugs > Enzymes > Oxidoreductases (EC1) > Prostaglandin synthase > PTGS1 (COX1)
* Target-based classification of drugs > Enzymes > Oxidoreductases (EC1) > Prostaglandin synthase > PTGS2 (COX2)

[Comment]
* Indole acetic acid derivative
* ATC code: M01AB14
* Chemical structure group: DG00750

[Cross-references]
* CAS: 59209-40-4
* PubChem: 7848828
* ChEBI: 32057
* LigandBox: D01765
* J-GLOBAL: J352.947I
